Organism: Homo sapiens

Subunits:
Casein kinase II subunit alpha (CSNK2A1, UniProt P68400), EC 2.7.11.1. Catalytic subunit of a constitutively active serine/threonine-protein kinase complex that phosphorylates a large number of substrates containing acidic residues C-terminal to the phosphorylated serine or threonine. Regulates numerous cellular processes, such as cell cycle progression, apoptosis and transcription, as well as viral infection. May act as a regulatory node which integrates and coordinates numerous signals leading to an appropriate cellular response. During mitosis, functions as a component of the p53/TP53-dependent spindle assembly checkpoint (SAC) that maintains cyclin-B-CDK1 activity and G2 arrest in response to spindle damage. Also required for p53/TP53-mediated apoptosis, phosphorylating 'Ser-392' of p53/TP53 following UV irradiation. Can also negatively regulate apoptosis. Phosphorylates the caspases CASP9 and CASP2 and the apoptotic regulator NOL3. Phosphorylation protects CASP9 from cleavage and activation by CASP8, and inhibits the dimerization of CASP2 and activation of CASP8. Regulates transcription by direct phosphorylation of RNA polymerases I, II, III and IV. Also phosphorylates and regulates numerous transcription factors including NF-kappa-B, STAT1, CREB1, IRF1, IRF2, ATF1, SRF, MAX, JUN, FOS, MYC and MYB. Phosphorylates Hsp90 and its co-chaperones FKBP4 and CDC37, which is essential for chaperone function. Regulates Wnt signaling by phosphorylating CTNNB1 and the transcription factor LEF1. Acts as an ectokinase that phosphorylates several extracellular proteins. During viral infection, phosphorylates various proteins involved in the viral life cycles of EBV, HSV, HBV, HCV, HIV, CMV and HPV. Phosphorylates PML at 'Ser-565' and primes it for ubiquitin-mediated degradation. Plays an important role in the circadian clock function by phosphorylating ARNTL/BMAL1 at 'Ser-90' which is pivotal for its interaction with CLOCK and which controls CLOCK nuclear entry (PubMed:11239457, PubMed:11704824, PubMed:16193064, PubMed:19188443, PubMed:20625391, PubMed:22406621). Phosphorylates CCAR2 at 'Thr-454' in gastric carcinoma tissue (PubMed:24962073).
Casein kinase II subunit alpha' (CSNK2A2, UniProt P19784), EC 2.7.11.1. Casein kinases are operationally defined by their preferential utilization of acidic proteins such as caseins as substrates. The alpha and alpha' chains contain the catalytic site. Participates in Wnt signaling. CK2 phosphorylates 'Ser-392' of p53/TP53 following UV irradiation
Casein kinase 2 beta polypeptide (CSNK2B, UniProt P67870)
High mobility group protein B1 (HMGB1, UniProt P09429). Multifunctional redox sensitive protein with various roles in different cellular compartments. In the nucleus is one of the major chromatin-associated non-histone proteins and acts as a DNA chaperone involved in replication, transcription, chromatin remodeling, V(D)J recombination, DNA repair and genome stability. Proposed to be an universal biosensor for nucleic acids. Promotes host inflammatory response to sterile and infectious signals and is involved in the coordination and integration of innate and adaptive immune responses. In the cytoplasm functions as sensor and/or chaperone for immunogenic nucleic acids implicating the activation of TLR9-mediated immune responses, and mediates autophagy. Acts as danger associated molecular pattern (DAMP) molecule that amplifies immune responses during tissue injury (PubMed:27362237). Released to the extracellular environment can bind DNA, nucleosomes, IL-1 beta, CXCL12, AGER isoform 2/sRAGE, lipopolysaccharide (LPS) and lipoteichoic acid (LTA), and activates cells through engagement of multiple surface receptors. In the extracellular compartment fully reduced HMGB1 (released by necrosis) acts as a chemokine, disulfide HMGB1 (actively secreted) as a cytokine, and sulfonyl HMGB1 (released from apoptotic cells) promotes immunological tolerance (PubMed:23519706, PubMed:23446148, PubMed:23994764, PubMed:25048472). Has proangiogdenic activity (By similarity). May be involved in platelet activation (By similarity). Binds to phosphatidylserine and phosphatidylethanolamide (By similarity). Bound to RAGE mediates signaling for neuronal outgrowth (By similarity). May play a role in accumulation of expanded polyglutamine (polyQ) proteins such as huntingtin (HTT) or TBP (PubMed:23303669, PubMed:25549101).

Enzyme or complex: Casein kinase II-HMG1 complex